allulose-6-phosphate 3-epimerase (D-allulose-6-phosphate 3-epimerase, alsE, UniProt P32719)

Organism: Escherichia coli K-12
EC: 5.1.3.-

Function
Involved in catalytic activity. Specific function unknown.

Reactions catalysed
D-allulose 6-phosphate => β-D-fructofuranose 6-phosphate